Target: B2M+HLA-F
Organism: Homo sapiens
Identifier: complex of P30511_P61769

Regulation collected from pathway and interaction resources:
1. Signalling regulators without a cited paper, each activates B2M+HLA-F: CALR+PDIA3 [KEGG-MEDICUS]

Intercellular roles and location: ecm, extracellular